Organism: Homo sapiens

Steps in order:

Step 1. Phosphorylated Emi1 binds the beta-TrCP in the SCF complex
Cdk mediated phosphorylation of Emi1 is believed to promotes its phospho- Ser145-Ser149 dependent association with beta-TrCP.
Reaction: phospho-Emi1:Cdc20/Cdh1 complexes + BTRC:CUL1:SKP1 => SCF-beta-TrCP:phospho-Emi1 complexes
Compartment: cytosol
Where:
  phospho-Emi1:Cdc20/Cdh1 complexes = any of phospho-Emi1(Ser 182):Cdc20/Cdh1:complexes, phospho-Emi1(Ser 145, Ser 149):Cdc20/Cdh1 complexes
  phospho-Emi1(Ser 182):Cdc20/Cdh1:complexes = complex of Cdc20/Cdh1, p-S182-FBXO5
  Cdc20/Cdh1 = any of CDC20, FZR1
  p-S182-FBXO5: with O-phospho-L-serine at 182
  phospho-Emi1(Ser 145, Ser 149):Cdc20/Cdh1 complexes = complex of Cdc20/Cdh1, p-S145,S149-FBXO5
  p-S145,S149-FBXO5: with O-phospho-L-serine at 145, O-phospho-L-serine at 149
  BTRC:CUL1:SKP1 = complex of BTRC, Skp1, Cul1
  SCF-beta-TrCP:phospho-Emi1 complexes = complex of phospho-Emi1:Cdc20/Cdh1 complexes, BTRC:CUL1:SKP1
Evidence (PubMed): 12791267, 10023660, 15469984
Follows, from another pathway: Phosphorylation of the Emi1 DSGxxS degron by Cyclin B:Cdc2; Phosphorylation of the Emi1 DSGxxS degron by Plk1
Leads to: step 2

Step 2. Ubiquitination of Emi1 by SCF-beta-TrCP
Following its association with SCF-ßTrCP, phospho-Emi1 is poly-ubiquitinated.
Reaction: SCF-beta-TrCP:phospho-Emi1 complexes + 3 ubiquitin => SCF-associated multiubiquitinated Emi1complexes
Compartment: cytosol
Catalyst: SCF-beta-TrCP:phospho-Emi1 complexes, ubiquitin-protein transferase activity (active unit: BTRC:CUL1:SKP1) (EC 6.3.2.19)
Where:
  ubiquitin = any of RPS27A(1-76), UBA52(1-76), UBB(1-76), UBB(77-152), UBB(153-228), UBC(1-76), UBC(77-152), UBC(153-228), UBC(229-304), UBC(305-380), UBC(381-456), UBC(457-532), UBC(533-608), UBC(609-684)
  SCF-associated multiubiquitinated Emi1complexes = complex of SCF-beta-TrCP:phospho-Emi1 complexes, 3 ubiquitin
Evidence (PubMed): 15469984
Leads to: step 3

Step 3. SCF-mediated degradation of Emi1
Multiubiquitinated Emi1 is degraded by the 26S proteasome.
Reaction: SCF-associated multiubiquitinated Emi1complexes => Cdc20/Cdh1 + BTRC:CUL1:SKP1 + 4 ubiquitin
Compartment: cytosol
Catalyst: 26S proteasome, endopeptidase activity
Where:
  26S proteasome = complex of 20S CP, 19S regulatory particle
  20S CP = complex of 2 20S CP inner ring, 2 20S CP outer ring
  20S CP inner ring = complex of PSMB3, PSMB7, PSMB5, PSMB6, PSMB4, PSMB2, PSMB1
  20S CP outer ring = complex of PSMA6, PSMA3, PSMA7, PSMA1, PSMA5, PSMA2, PSMA4
  19S regulatory particle = complex of 19S RP lid, 19S RP base
  19S RP lid = complex of PSMD8, LP2
  LP2 = complex of 19S RP Lid Module 1, 19S RP LP3
  19S RP Lid Module 1 = complex of PSMD11, RPN8:RPN5:RPN9:RPN11
  RPN8:RPN5:RPN9:RPN11 = complex of PSMD14, PSMD7, PSMD12, PSMD13
  19S RP LP3 = complex of PSMD6, PSMD3, SEM1
  19S RP base = complex of ADRM1, PSMD1, RPT5:RPT4, PSMC2:PSMC1:PSMD2, RPT3:RPT6
  RPT5:RPT4 = complex of PSMC6, PSMC3
  PSMC2:PSMC1:PSMD2 = complex of RPT1:RPT2, PSMD2
  RPT1:RPT2 = complex of PSMC1, PSMC2
  RPT3:RPT6 = complex of PSMC5, PSMC4
Evidence (PubMed): 15469984
Leads on, in another pathway, to: Phosphorylation of Cdh1 by Cyclin B1:Cdc2

Genes (42): ADRM1, BTRC, CDC20, CUL1, FBXO5, FZR1, PSMA1, PSMA2, PSMA3, PSMA4, PSMA5, PSMA6, PSMA7, PSMB1, PSMB2, PSMB3, PSMB4, PSMB5, PSMB6, PSMB7, PSMC1, PSMC2, PSMC3, PSMC4, PSMC5, PSMC6, PSMD1, PSMD11, PSMD12, PSMD13, PSMD14, PSMD2, PSMD3, PSMD6, PSMD7, PSMD8, RPS27A, SEM1, SKP1, UBA52, UBB, UBC

These steps make up the pathway: SCF-beta-TrCP mediated degradation of Emi1
Reactome R-HSA-174113; GO: regulation of mitotic cell cycle phase transition (GO:1901990)

Parent pathway: Regulation of APC/C activators between G1/S and early anaphase

Emi1 destruction in early mitosis requires the SCF beta-TrCP ubiquitin ligase complex. Binding of beta-TrCP to Emi1 occurs in late prophase and requires phosphorylation at the DSGxxS consensus motif as well as Cdk mediated phosphorylation. A two-step mechanism has been proposed in which the phosphorylation of Emi1 by Cdc2 occurs after the G2-M transition followed soon after by binding of beta-TrCP to the DSGxxS phosphorylation sites. Emi1 is then poly-ubiquitinated and degraded by the 26S proteasome.
Evidence (PubMed): 12791267